One subsystem of OptFlux repository model iCAC490, a genome-scale metabolic model of Clostridium acetobutylicum ATCC 824: 66 reactions and 37 genes.

1. NaN
   H2O [cytoplasm] + ATP [cytoplasm] + sn-Glycerol 3-phosphate [extracellular] → ADP [cytoplasm] + Orthophosphate [cytoplasm] + 0.52 H+ [cytoplasm] + sn-Glycerol 3-phosphate [cytoplasm]
   Genes: CAC0427|CAC0428|CAC0429

2. NaN
   H2O [cytoplasm] + ATP [cytoplasm] + L-Glutamine [extracellular] → ADP [cytoplasm] + Orthophosphate [cytoplasm] + L-Glutamine [cytoplasm] + 0.52 H+ [cytoplasm]
   Genes: CAC0111|CAC0112|CAC0377|CAC0378|CAC0380|CAC3618|CAC3619|CAC3620

3. NaN
   H2O [cytoplasm] + ATP [cytoplasm] + Glycine [extracellular] → ADP [cytoplasm] + Orthophosphate [cytoplasm] + Glycine [cytoplasm] + 0.52 H+ [cytoplasm]
   Genes: CAC1473|CAC1474|CAC1475|CAC1476

4. NaN
   H2O [cytoplasm] + ATP [cytoplasm] + L-Proline [extracellular] → ADP [cytoplasm] + Orthophosphate [cytoplasm] + 0.52 H+ [cytoplasm] + L-Proline [cytoplasm]
   Genes: CAC1473|CAC1474|CAC1475|CAC1476

5. NaN
   H2O [cytoplasm] + ATP [cytoplasm] + L-Methionine [extracellular] → ADP [cytoplasm] + Orthophosphate [cytoplasm] + L-Methionine [cytoplasm] + 0.52 H+ [cytoplasm]
   Genes: CAC0984|CAC0985|CAC0986

6. NaN
   H2O [cytoplasm] + ATP [cytoplasm] + Putrescine [cytoplasm] → ADP [cytoplasm] + Orthophosphate [cytoplasm] + 0.52 H+ [cytoplasm] + Putrescine [extracellular]
   Genes: CAC0837|CAC0838|CAC0839|CAC0840

7. NaN
   H2O [cytoplasm] + ATP [cytoplasm] + D-Ribose [extracellular] → ADP [cytoplasm] + Orthophosphate [cytoplasm] + 0.52 H+ [cytoplasm] + D-Ribose [cytoplasm]
   Genes: CAC1453

8. NaN
   H2O [cytoplasm] + ATP [cytoplasm] + Spermidine [cytoplasm] → ADP [cytoplasm] + Orthophosphate [cytoplasm] + 0.52 H+ [cytoplasm] + Spermidine [extracellular]
   Genes: CAC0837|CAC0838|CAC0839|CAC0840

9. NaN
   H+ [extracellular] + Ethanolamine [extracellular] → H+ [cytoplasm] + Ethanolamine [cytoplasm]
   Genes: CAC2719

10. NaN
   H+ [extracellular] + L-Isoleucine [extracellular] → H+ [cytoplasm] + L-Isoleucine [cytoplasm]
   Genes: CAC1610

11. NaN
   H+ [extracellular] + L-Leucine [extracellular] → H+ [cytoplasm] + L-Leucine [cytoplasm]
   Genes: CAC1610

12. NaN
   H+ [extracellular] + L-Valine [extracellular] → H+ [cytoplasm] + L-Valine [cytoplasm]
   Genes: CAC1610

13. NaN
   L-Glutamate [extracellular] + H+ [extracellular] → L-Glutamate [cytoplasm] + H+ [cytoplasm]
   Genes: CAC1783

14. NaN
   2-Oxoglutarate [cytoplasm] + Sodium [cytoplasm] → 2-Oxoglutarate [extracellular] + Sodium [extracellular]
   Genes: CAC1590

15. NaN
   Formate [extracellular] + H+ [cytoplasm] → Formate [cytoplasm] + H+ [extracellular]
   Genes: CAC1512

16. NaN
   H+ [extracellular] + D-Gluconic acid [extracellular] → H+ [cytoplasm] + D-Gluconic acid [cytoplasm]
   Genes: CAC2835|CAC3605

17. NaN
   Orthophosphate [extracellular] + Sodium [extracellular] → Orthophosphate [cytoplasm] + Sodium [cytoplasm]
   Genes: CAC3093

18. NaN
   Glycerol [extracellular] → Glycerol [cytoplasm]
   Genes: CAC0770|CAC1319

19. NaN
   Spermine [extracellular] → Spermine [cytoplasm]
   Genes: CAC3654

20. NaN
   H+ [extracellular] + Uracil [extracellular] → H+ [cytoplasm] + Uracil [cytoplasm]
   Genes: CAC2112|CAC2772|CAC2820

21. NaN
   H+ [extracellular] + Xanthine [extracellular] → H+ [cytoplasm] + Xanthine [cytoplasm]
   Genes: CAC0872|CAC2772|CAC2820

22. NaN
   H2O [cytoplasm] + ATP [cytoplasm] + Cellobiose [extracellular] → ADP [cytoplasm] + Orthophosphate [cytoplasm] + 0.52 H+ [cytoplasm] + Cellobiose [cytoplasm]
   Genes: CAC0383|CAC0384|CAC0386

23. NaN
   Phosphoenolpyruvate [cytoplasm] + 0.06 H+ [cytoplasm] + D-Fructose [extracellular] → Pyruvate [cytoplasm] + D-Fructose 6-phosphate [cytoplasm]
   Genes: CAC1457|CAC1458|CAC1459|CAC1460

24. NaN
   Phosphoenolpyruvate [cytoplasm] + 0.04 H+ [cytoplasm] + D-Fructose [extracellular] → Pyruvate [cytoplasm] + D-Fructose 1-phosphate [cytoplasm]
   Genes: CAC0233|CAC0234|CAC2956|CAC2957|CAC2958

25. NaN
   Phosphoenolpyruvate [cytoplasm] + 0.15 H+ [cytoplasm] + Galactitol [extracellular] → Pyruvate [cytoplasm] + Galactitol 1-phosphate [cytoplasm]
   Genes: CAC2956|CAC2957|CAC2958

26. NaN
   Phosphoenolpyruvate [cytoplasm] + 0.06 H+ [cytoplasm] + Lactose [extracellular] → Pyruvate [cytoplasm] + Lactose 6-phosphate [cytoplasm]
   Genes: CAC2964|CAC2965

27. NaN
   Phosphoenolpyruvate [cytoplasm] + 0.15 H+ [cytoplasm] + Mannitol [extracellular] → Pyruvate [cytoplasm] + D-Mannitol 1-phosphate [cytoplasm]
   Genes: CAC0154|CAC0156

28. NaN
   Phosphoenolpyruvate [cytoplasm] + 0.06 H+ [cytoplasm] + D-Mannose [extracellular] → Pyruvate [cytoplasm] + D-Mannose 6-phosphate [cytoplasm]
   Genes: CAC1457|CAC1458|CAC1459|CAC1460|CAP0066|CAP0067|CAP0068

29. NaN
   Phosphoenolpyruvate [cytoplasm] + 0.06 H+ [cytoplasm] + N-Acetyl-D-Glucosamine [extracellular] → Pyruvate [cytoplasm] + N-Acetyl-D-glucosamine 6-phosphate [cytoplasm]
   Genes: CAC1353|CAC1354

30. NaN
   Phosphoenolpyruvate [cytoplasm] + 0.06 H+ [cytoplasm] + Sucrose [extracellular] → Pyruvate [cytoplasm] + Sucrose 6-phosphate [cytoplasm]
   Genes: CAC0423

31. 2'-deoxymugineic acid:NAD+ 3''-oxidoreductase
   H+ [extracellular] + (S)-Lactate [extracellular] ⇌ H+ [cytoplasm] + (S)-Lactate [cytoplasm]
   Genes: Unassigned

32. D-glucose:NADP+ 1-oxidoreductase
   CO2 [cytoplasm] → CO2 [extracellular]
   Genes: Unassigned

33. D-glyceraldehyde-3-phosphate:ferredoxin oxidoreductase
   Ethanol [cytoplasm] → Ethanol [extracellular]
   Genes: Unassigned

34. L-aspartate:NAD+ oxidoreductase (deaminating)
   H2O [extracellular] ⇌ H2O [cytoplasm]
   Genes: Unassigned

35. D-amino-acid:(acceptor) oxidoreductase (deaminating)
   H+ [extracellular] + Potassium [extracellular] ⇌ H+ [cytoplasm] + Potassium [cytoplasm]
   Genes: Unassigned

36. acetylacetone:oxygen oxidoreductase
   NH3 [extracellular] + 0.99 H+ [cytoplasm] ⇌ NH3 [cytoplasm] + 0.99 H+ [extracellular]
   Genes: Unassigned

37. NaN
   H2O [cytoplasm] + ATP [cytoplasm] + Orthophosphate [extracellular] → ADP [cytoplasm] + 2 Orthophosphate [cytoplasm] + 0.52 H+ [cytoplasm]
   Genes: CAC1706

38. NaN
   Orthophosphate [extracellular] + H+ [extracellular] → Orthophosphate [cytoplasm] + H+ [cytoplasm]
   Genes: CAC3093

39. alkene,NADH:oxygen oxidoreductase
   D-Glucose [extracellular] + Phosphoenolpyruvate [cytoplasm] + 0.06 H+ [cytoplasm] → Pyruvate [cytoplasm] + D-Glucose 6-phosphate [cytoplasm]
   Genes: Unassigned

40. 5beta-cholestane-3alpha,7alpha-diol,NADPH:oxygen
   H2O [cytoplasm] + ATP [cytoplasm] + Sulfate [extracellular] → ADP [cytoplasm] + Orthophosphate [cytoplasm] + Sulfate [cytoplasm] + 0.52 H+ [cytoplasm]
   Genes: Unassigned

41. 24-Hydroxycholesterol,NADPH:oxygen
   1-Butanol [cytoplasm] → 1-Butanol [extracellular]
   Genes: Unassigned

42. cholest-5-ene-3beta,25-diol,NADPH:oxygen
   Acetone [cytoplasm] → Acetone [extracellular]
   Genes: Unassigned

43. S-adenosyl-L-methionine:rRNA (adenine-N6-)-methyltransferase
   Hydrogen [extracellular] ⇌ Hydrogen [cytoplasm]
   Genes: Unassigned

44. S-adenosyl-L-methionine:protoberberine 13-C-methyltransferase
   Nitrogen [extracellular] ⇌ Nitrogen [cytoplasm]
   Genes: Unassigned

45. dimethylallyl-diphosphate:(6aS,11aS)-3,6a,9-trihydroxypterocarpan
   0.99 H+ [extracellular] + Butanoic acid [extracellular] ⇌ 0.99 H+ [cytoplasm] + Butanoic acid [cytoplasm]
   Genes: Unassigned

46. solanesyl-diphosphate:4-hydroxybenzoate nonaprenyltransferase
   Acetate [extracellular] + H+ [extracellular] ⇌ Acetate [cytoplasm] + H+ [cytoplasm]
   Genes: Unassigned

47. nicotianamine:2-oxoglutarate aminotransferase nicotianamine
   H+ [extracellular] + Biotin [extracellular] → H+ [cytoplasm] + Biotin [cytoplasm]
   Genes: Unassigned

48. dGTP:depurinated-DNA purine transferase
   H+ [extracellular] + 4-Aminobenzoate [extracellular] → H+ [cytoplasm] + 4-Aminobenzoate [cytoplasm]
   Genes: Unassigned

49. N8-acetylspermidine amidohydrolase
   Reduced ferredoxin [extracellular] → Reduced ferredoxin [cytoplasm]
   Genes: Unassigned

50. adenosylcobyric acid:(R)-1-aminopropan-2-ol ligase (ADP-forming)
   Thioredoxin [extracellular] → Thioredoxin [cytoplasm]
   Genes: Unassigned

51. cyanuric acid amidohydrolase
   D-Glucose [extracellular] + H+ [extracellular] → D-Glucose [cytoplasm] + H+ [cytoplasm]
   Genes: Unassigned

52. GTP 8,9-hydrolase (phosphate-forming)
   H2O [cytoplasm] + ATP [cytoplasm] + D-Glucose [extracellular] → ADP [cytoplasm] + Orthophosphate [cytoplasm] + D-Glucose [cytoplasm] + 0.52 H+ [cytoplasm]
   Genes: Unassigned

53. 5,6,7,8-tetrahydropteridine:NAD+ oxidoreductase
   3 H+ [extracellular] + 2 Sodium [cytoplasm] ⇌ 3 H+ [cytoplasm] + 2 Sodium [extracellular]
   Genes: CAC0744|CAP0140

54. 5,6,7,8-tetrahydropteridine:NADP+ oxidoreductase
   ADP [cytoplasm] + Orthophosphate [cytoplasm] + 3 H+ [extracellular] ⇌ H2O [cytoplasm] + ATP [cytoplasm] + 2.48 H+ [cytoplasm]
   Genes: CAC2864|CAC2865|CAC2866|CAC2867|CAC2868|CAC2869|CAC2870|CAC2871

55. 2-dimethylallyl-(6aS,11aS)-3,6a,9-trihydroxypterocarpan,NADPH:oxygen
   ADP [cytoplasm] + Orthophosphate [cytoplasm] + 0.52 H+ [cytoplasm] + Sodium [extracellular] ⇌ H2O [cytoplasm] + ATP [cytoplasm] + Sodium [cytoplasm]
   Genes: CAC3550|CAC3551

56. NADPH:quinone oxidoreductase
   H2O [cytoplasm] + ATP [cytoplasm] + Acetoin [cytoplasm] → ADP [cytoplasm] + Orthophosphate [cytoplasm] + 0.52 H+ [cytoplasm] + Acetoin [extracellular]
   Genes: Unassigned

57. dihydroflavonol,2-oxoglutarate:oxygen oxidoreductase, EC 2.8.3.8
   Acetate [extracellular] + Acetoacetyl-CoA [cytoplasm] → Acetyl-CoA [cytoplasm] + Acetoacetate [cytoplasm]
   Genes: Unassigned

58. flavanone,NADPH:oxygen oxidoreductase, EC 2.8.3.9
   Butanoic acid [extracellular] + Acetoacetyl-CoA [cytoplasm] → 0.01 H+ [cytoplasm] + Butanoyl-CoA [cytoplasm] + Acetoacetate [cytoplasm]
   Genes: CAP0163|CAP0164

59. Lysoplasmalogen ethanolamine phosphohydrolase
   Succinate [cytoplasm] + H+ [cytoplasm] → Succinate [extracellular] + H+ [extracellular]
   Genes: Unassigned

60. NaN
   H+ [extracellular] + L-Threonine [cytoplasm] → H+ [cytoplasm] + L-Threonine [extracellular]
   Genes: CAC2265

61. NaN
   L-Lysine [extracellular] + H+ [extracellular] → L-Lysine [cytoplasm] + H+ [cytoplasm]
   Genes: CAC3164|CAC3347

62. NaN
   L-Lysine [cytoplasm] + H+ [extracellular] → L-Lysine [extracellular] + H+ [cytoplasm]
   Genes: CAC2593

63. NaN
   H+ [extracellular] + (S)-Malate [extracellular] → H+ [cytoplasm] + (S)-Malate [cytoplasm]
   Genes: CAC0366|CAC2949

64. NaN
   (S)-Malate [cytoplasm] + Sodium [cytoplasm] → (S)-Malate [extracellular] + Sodium [extracellular]
   Genes: CAC1590

65. NaN
   H+ [extracellular] + Nitrate [cytoplasm] → H+ [cytoplasm] + Nitrate [extracellular]
   Genes: CAC1512

66. 2'-deoxymugineic acid,2-oxoglutarate:oxygen oxidoreductase
   H2O [cytoplasm] + ATP [cytoplasm] + Nitrate [extracellular] → ADP [cytoplasm] + Orthophosphate [cytoplasm] + 0.52 H+ [cytoplasm] + Nitrate [cytoplasm]
   Genes: CAC0618|CAC0619|CAC0620|CAC1399|CAC1400|CAC1401

Subsystem: Transport reactions